Purine and Pyrimidine Biosynthesis in Salmonella enterica subsp. enterica serovar Typhimurium str. LT2
Subsystem of STM_v1_0, a genome-scale metabolic model of Salmonella enterica subsp. enterica serovar Typhimurium str. LT2. It holds 25 reactions and 23 genes.

1. Phosphoribosylaminoimidazole carboxylase (mutase rxn), EC 5.4.99.18
   5-amino-1-(5-phospho-D-ribosyl)imidazole-4-carboxylate <=> 5-phosphoribosyl-5-carboxyaminoimidazole  (cytosol)
   Genes: purE

2. Aspartate carbamoyltransferase, EC 2.1.3.2
   L-Aspartate + Carbamoyl phosphate => N-Carbamoyl-L-aspartate + H+ + Phosphate  (cytosol)
   Genes: pyrI and pyrB

3. Dihydroorotase, EC 3.5.2.3
   (S)-Dihydroorotate + H2O <=> N-Carbamoyl-L-aspartate + H+  (cytosol)
   Genes: pyrC

4. CTP synthase (glutamine), EC 6.3.4.2
   ATP + L-Glutamine + H2O + UTP => ADP + CTP + L-Glutamate + 2 H+ + Phosphate  (cytosol)
   Genes: pyrG

5. Dihydoorotic acid dehydrogenase (quinone8)
   (S)-Dihydroorotate + Ubiquinone-8 => Orotate + Ubiquinol-8  (cytosol)
   Genes: pyrD

6. Orotate phosphoribosyltransferase, EC 2.4.2.10
   Orotidine 5'-phosphate + Diphosphate <=> Orotate + 5-Phospho-alpha-D-ribose 1-diphosphate  (cytosol)
   Genes: pyrE

7. Glutamine phosphoribosyldiphosphate amidotransferase, EC 2.4.2.14
   L-Glutamine + H2O + 5-Phospho-alpha-D-ribose 1-diphosphate => L-Glutamate + Diphosphate + 5-Phospho-beta-D-ribosylamine  (cytosol)
   Genes: purF

8. Phosphoribosylglycinamide synthase, EC 6.3.4.13
   ATP + Glycine + 5-Phospho-beta-D-ribosylamine <=> ADP + N1-(5-Phospho-D-ribosyl)glycinamide + H+ + Phosphate  (cytosol)
   Genes: purD

9. Phosphoribosylglycinamide formyltransferase, EC 2.1.2.2
   10-Formyltetrahydrofolate + N1-(5-Phospho-D-ribosyl)glycinamide <=> N2-Formyl-N1-(5-phospho-D-ribosyl)glycinamide + H+ + 5,6,7,8-Tetrahydrofolate  (cytosol)
   Genes: purN

10. Phosphoribosylformylglycinamidine synthase, EC 6.3.5.3
   ATP + N2-Formyl-N1-(5-phospho-D-ribosyl)glycinamide + L-Glutamine + H2O => ADP + 2-(Formamido)-N1-(5-phospho-D-ribosyl)acetamidine + L-Glutamate + H+ + Phosphate  (cytosol)
   Genes: purG

11. Phosphoribosylaminoimidazole synthase, EC 6.3.3.1
   ATP + 2-(Formamido)-N1-(5-phospho-D-ribosyl)acetamidine => ADP + 5-amino-1-(5-phospho-D-ribosyl)imidazole + 2 H+ + Phosphate  (cytosol)
   Genes: purM

12. Phosphoribosylaminoimidazole carboxylase, EC 6.3.4.18
   5-amino-1-(5-phospho-D-ribosyl)imidazole + ATP + Bicarbonate => 5-phosphoribosyl-5-carboxyaminoimidazole + ADP + H+ + Phosphate  (cytosol)
   Genes: purK

13. Phosphoribosylaminoimidazolecarboxamide formyltransferase, EC 2.1.2.3
   10-Formyltetrahydrofolate + 5-Amino-1-(5-Phospho-D-ribosyl)imidazole-4-carboxamide <=> 5-Formamido-1-(5-phospho-D-ribosyl)imidazole-4-carboxamide + 5,6,7,8-Tetrahydrofolate  (cytosol)
   Genes: purH

14. IMP cyclohydrolase, EC 2.1.2.3, 3.5.4.10
   H2O + IMP <=> 5-Formamido-1-(5-phospho-D-ribosyl)imidazole-4-carboxamide  (cytosol)
   Genes: purH

15. GAR transformylase-T, EC 2.1.2.-
   ATP + Formate + N1-(5-Phospho-D-ribosyl)glycinamide => ADP + N2-Formyl-N1-(5-phospho-D-ribosyl)glycinamide + H+ + Phosphate  (cytosol)
   Genes: purT

16. Dihydroorotic acid (menaquinone-8)
   (S)-Dihydroorotate + Menaquinone 8 => Menaquinol 8 + Orotate  (cytosol)
   Genes: pyrD

17. Orotidine-5'-phosphate decarboxylase, EC 4.1.1.23
   H+ + Orotidine 5'-phosphate => CO2 + UMP  (cytosol)
   Genes: pyrF

18. Phosphoribosylaminoimidazolesuccinocarboxamide synthase, EC 6.3.2.6
   5-amino-1-(5-phospho-D-ribosyl)imidazole-4-carboxylate + L-Aspartate + ATP => (S)-2-[5-Amino-1-(5-phospho-D-ribosyl)imidazole-4-carboxamido]succinate + ADP + H+ + Phosphate  (cytosol)
   Genes: purC

19. Adenylosuccinate lyase, EC 4.3.2.2
   (S)-2-[5-Amino-1-(5-phospho-D-ribosyl)imidazole-4-carboxamido]succinate <=> 5-Amino-1-(5-Phospho-D-ribosyl)imidazole-4-carboxamide + Fumarate  (cytosol)
   Genes: purB

20. Adenylsuccinate lyase, EC 4.3.2.2
   N6-(1,2-Dicarboxyethyl)-AMP <=> AMP + Fumarate  (cytosol)
   Genes: purB

21. Aminoimidazole riboside kinase
   Aminoimidazole-riboside + ATP => ADP + 5-amino-1-(5-phospho-D-ribosyl)imidazole + H+  (cytosol)
   Genes: STM4066

22. Adenylosuccinate synthase, EC 6.3.4.4
   L-Aspartate + GTP + IMP => N6-(1,2-Dicarboxyethyl)-AMP + GDP + 2 H+ + Phosphate  (cytosol)
   Genes: purA

23. GMP reductase, EC 1.7.1.7
   GMP + 2 H+ + Nicotinamide adenine dinucleotide phosphate - reduced => IMP + Nicotinamide adenine dinucleotide phosphate + Ammonium  (cytosol)
   Genes: guaC

24. IMP dehydrogenase, EC 1.1.1.205
   H2O + IMP + Nicotinamide adenine dinucleotide => H+ + Nicotinamide adenine dinucleotide - reduced + Xanthosine 5'-phosphate  (cytosol)
   Genes: guaB

25. GMP synthase, EC 6.3.5.2
   ATP + L-Glutamine + H2O + Xanthosine 5'-phosphate => AMP + L-Glutamate + GMP + 2 H+ + Diphosphate  (cytosol)
   Genes: guaA